Caption: Signal transduction pathway of GLP‐1 receptor biased agonism
Paper: Evaluating biased agonism of glucagon‐like peptide‐1 (GLP‐1) receptors to improve cellular bioenergetics: A systematic review. Sabrina Wong, et al. Diabetes Obes Metab. 2025 Jul 29;27(11). PMC12515783, F2
Pathway figure: Evaluating biased agonism of glucagon‐like peptide‐1 (GLP‐1) receptors to improve cellular bioenergetics: A systematic review
